Pathway figure: Oxidative phosphorylation in the pituitary gland influenced by selection and training
Paper: Control of Protein and Energy Metabolism in the Pituitary Gland in Response to Three-Week Running Training in Adult Male Mice. Christina Walz, et al. Cells. 2021 Apr;10(4):736. PMC8065971, F6

Caption: Regulation of oxidative phosphorylation in the pituitary gland influenced by selection and training. The KEGG pathway analyses were obtained by using the DEGs (FDR ≤ 0.05) of all comparison groups ((A): DUC tr. vs. sed.; (B): DUhTP tr. vs. sed.; (C): DUhTP sed. vs. DUC sed.; (D): DUhTP tr. vs. DUC tr.) via https://pathview.uncc.edu (access date: 08/03/2021). Abbreviation: sed. = sedentary, tr. = trained, vs. = versus.
